Nlrp4g (MGI:MGI:3700744)
GO-CAM causal activity model. Organism: Mus musculus.

Annotated activities:
- Nlrp4g has no recorded biological process [GO_REF:0000015]
- Nlrp4g has no recorded molecular function [GO_REF:0000015]
Other statements:
- Nlrp4g (located in cytosol (part of oocyte)) [PMID 23751860]